potassium chromate(VI) (part 6 of 10)
Homo sapiens, Comparative Toxicogenomics Database, MeSH C027373

- [potassium chromate(VI) co-treated with epigallocatechin gallate] results in decreased expression of MAPK14 mRNA (PMID 22079256)
- 4-(4-fluorophenyl)-2-(4-hydroxyphenyl)-5-(4-pyridyl)imidazole inhibits the reaction [potassium chromate(VI) results in increased phosphorylation of MAPK8 protein] (PMID 10910949)
- Hydrogen Peroxide promotes the reaction [potassium chromate(VI) results in increased phosphorylation of MAPK8 protein] (PMID 10910949)
- Mannitol promotes the reaction [potassium chromate(VI) results in increased phosphorylation of MAPK8 protein] (PMID 10910949)
- [potassium chromate(VI) co-treated with epigallocatechin gallate] results in increased expression of MAPRE3 mRNA (PMID 22079256)
- [potassium chromate(VI) co-treated with epigallocatechin gallate] results in decreased expression of MARCHF3 mRNA (PMID 22079256)
- [potassium chromate(VI) co-treated with epigallocatechin gallate] results in decreased expression of MAT2A mRNA (PMID 22079256)
- [potassium chromate(VI) co-treated with epigallocatechin gallate] results in decreased expression of MBD5 mRNA (PMID 22079256)
- [potassium chromate(VI) co-treated with epigallocatechin gallate] results in decreased expression of MBNL2 mRNA (PMID 22079256)
- [potassium chromate(VI) co-treated with epigallocatechin gallate] results in decreased expression of MBOAT1 mRNA (PMID 22079256)
- [potassium chromate(VI) co-treated with epigallocatechin gallate] results in decreased expression of MCOLN2 mRNA (PMID 22079256)
- [potassium chromate(VI) co-treated with epigallocatechin gallate] results in decreased expression of MCTS1 mRNA (PMID 22079256)
- [potassium chromate(VI) co-treated with epigallocatechin gallate] results in decreased expression of MCU mRNA (PMID 22079256)
- [potassium chromate(VI) co-treated with epigallocatechin gallate] results in decreased expression of MED11 mRNA (PMID 22079256)
- [potassium chromate(VI) co-treated with epigallocatechin gallate] results in decreased expression of MED12L mRNA (PMID 22079256)
- [potassium chromate(VI) co-treated with epigallocatechin gallate] results in decreased expression of MED13L mRNA (PMID 22079256)
- [potassium chromate(VI) co-treated with epigallocatechin gallate] results in increased expression of MED26 mRNA (PMID 22079256)
- [potassium chromate(VI) co-treated with epigallocatechin gallate] results in decreased expression of MED7 mRNA (PMID 22079256)
- [potassium chromate(VI) co-treated with epigallocatechin gallate] results in increased expression of MED9 mRNA (PMID 22079256)
- [potassium chromate(VI) co-treated with epigallocatechin gallate] results in decreased expression of MEDAG mRNA (PMID 22079256)
- [potassium chromate(VI) co-treated with epigallocatechin gallate] results in decreased expression of MEIS2 mRNA (PMID 22079256)
- [potassium chromate(VI) co-treated with epigallocatechin gallate] results in decreased expression of MELK mRNA (PMID 22079256)
- [potassium chromate(VI) co-treated with epigallocatechin gallate] results in decreased expression of METTL15 mRNA (PMID 22079256)
- [potassium chromate(VI) co-treated with epigallocatechin gallate] results in decreased expression of METTL18 mRNA (PMID 22079256)
- [potassium chromate(VI) co-treated with epigallocatechin gallate] results in decreased expression of METTL4 mRNA (PMID 22079256)
- [potassium chromate(VI) co-treated with epigallocatechin gallate] results in decreased expression of METTL8 mRNA (PMID 22079256)
- [potassium chromate(VI) co-treated with epigallocatechin gallate] results in increased expression of MEX3C mRNA (PMID 22079256)
- [potassium chromate(VI) co-treated with epigallocatechin gallate] results in increased expression of MFGE8 mRNA (PMID 22079256)
- [potassium chromate(VI) co-treated with epigallocatechin gallate] results in decreased expression of MFN1 mRNA (PMID 22079256)
- [potassium chromate(VI) co-treated with epigallocatechin gallate] results in decreased expression of MGARP mRNA (PMID 22079256)
- [potassium chromate(VI) co-treated with epigallocatechin gallate] results in decreased expression of MGAT5 mRNA (PMID 22079256)
- [potassium chromate(VI) co-treated with epigallocatechin gallate] results in decreased expression of MICU3 mRNA (PMID 22079256)
- [potassium chromate(VI) co-treated with epigallocatechin gallate] results in decreased expression of MID1 mRNA (PMID 22079256)
- [potassium chromate(VI) co-treated with epigallocatechin gallate] results in increased expression of MIEF1 mRNA (PMID 22079256)
- [potassium chromate(VI) co-treated with epigallocatechin gallate] results in decreased expression of MIER1 mRNA (PMID 22079256)
- [potassium chromate(VI) co-treated with epigallocatechin gallate] results in decreased expression of MIPOL1 mRNA (PMID 22079256)
- [potassium chromate(VI) results in increased abundance of Chromates] which results in increased expression of MIR126 mRNA (PMID 32006662)
- [potassium chromate(VI) results in increased abundance of Chromates] which results in increased expression of MIR222 mRNA (PMID 32006662)
- [potassium chromate(VI) co-treated with epigallocatechin gallate] results in decreased expression of MIS18A mRNA (PMID 22079256)
- [potassium chromate(VI) co-treated with epigallocatechin gallate] results in decreased expression of MITF mRNA (PMID 22079256)
- [potassium chromate(VI) co-treated with epigallocatechin gallate] results in decreased expression of MKLN1 mRNA (PMID 22079256)
- [potassium chromate(VI) co-treated with epigallocatechin gallate] results in increased expression of MKRN1 mRNA (PMID 22079256)
- [potassium chromate(VI) co-treated with epigallocatechin gallate] results in decreased expression of MKX mRNA (PMID 22079256)
- [potassium chromate(VI) co-treated with epigallocatechin gallate] results in decreased expression of MLH1 mRNA (PMID 22079256)
- [potassium chromate(VI) co-treated with epigallocatechin gallate] results in decreased expression of MLLT10 mRNA (PMID 22079256)
- [potassium chromate(VI) co-treated with epigallocatechin gallate] results in decreased expression of MMACHC mRNA (PMID 22079256)
- [potassium chromate(VI) co-treated with epigallocatechin gallate] results in increased expression of MMP1 mRNA (PMID 22079256)
- [potassium chromate(VI) co-treated with epigallocatechin gallate] results in decreased expression of MNS1 mRNA (PMID 22079256)
- [potassium chromate(VI) co-treated with epigallocatechin gallate] results in increased expression of MOAP1 mRNA (PMID 22079256)
- [potassium chromate(VI) co-treated with epigallocatechin gallate] results in decreased expression of MOCOS mRNA (PMID 22079256)
- [potassium chromate(VI) co-treated with epigallocatechin gallate] results in decreased expression of MON2 mRNA (PMID 22079256)
- [potassium chromate(VI) co-treated with epigallocatechin gallate] results in decreased expression of MOSPD2 mRNA (PMID 22079256)
- [potassium chromate(VI) co-treated with epigallocatechin gallate] results in decreased expression of MOV10 mRNA (PMID 22079256)
- [potassium chromate(VI) co-treated with epigallocatechin gallate] results in decreased expression of MPHOSPH6 mRNA (PMID 22079256)
- [potassium chromate(VI) co-treated with epigallocatechin gallate] results in decreased expression of MPHOSPH9 mRNA (PMID 22079256)
- [potassium chromate(VI) co-treated with epigallocatechin gallate] results in decreased expression of MPI mRNA (PMID 22079256)
- [potassium chromate(VI) co-treated with epigallocatechin gallate] results in decreased expression of MRE11 mRNA (PMID 22079256)
- [potassium chromate(VI) co-treated with epigallocatechin gallate] results in decreased expression of MRPL16 mRNA (PMID 22079256)
- [potassium chromate(VI) co-treated with epigallocatechin gallate] results in decreased expression of MRPL33 mRNA (PMID 22079256)
- [potassium chromate(VI) co-treated with epigallocatechin gallate] results in decreased expression of MRPL46 mRNA (PMID 22079256)
- [potassium chromate(VI) co-treated with epigallocatechin gallate] results in decreased expression of MRPS11 mRNA (PMID 22079256)
- [potassium chromate(VI) co-treated with epigallocatechin gallate] results in decreased expression of MRPS18A mRNA (PMID 22079256)
- [potassium chromate(VI) co-treated with epigallocatechin gallate] results in increased expression of MRPS2 mRNA (PMID 22079256)
- [potassium chromate(VI) co-treated with epigallocatechin gallate] results in decreased expression of MRTFB mRNA (PMID 22079256)
- [potassium chromate(VI) co-treated with epigallocatechin gallate] results in decreased expression of MSH2 mRNA (PMID 22079256)
- [potassium chromate(VI) co-treated with epigallocatechin gallate] results in decreased expression of MSL3L2 mRNA (PMID 22079256)
- [potassium chromate(VI) co-treated with epigallocatechin gallate] results in decreased expression of MSMO1 mRNA (PMID 22079256)
- [potassium chromate(VI) co-treated with epigallocatechin gallate] results in decreased expression of MTERF3 mRNA (PMID 22079256)
- [potassium chromate(VI) co-treated with epigallocatechin gallate] results in decreased expression of MTFMT mRNA (PMID 22079256)
- [potassium chromate(VI) co-treated with epigallocatechin gallate] results in decreased expression of MTFP1 mRNA (PMID 22079256)
- [potassium chromate(VI) co-treated with epigallocatechin gallate] results in decreased expression of MTM1 mRNA (PMID 22079256)
- [potassium chromate(VI) co-treated with epigallocatechin gallate] results in decreased expression of MTRES1 mRNA (PMID 22079256)
- [potassium chromate(VI) co-treated with epigallocatechin gallate] results in increased expression of MTRF1L mRNA (PMID 22079256)
- [potassium chromate(VI) co-treated with epigallocatechin gallate] results in decreased expression of MTX2 mRNA (PMID 22079256)
- [potassium chromate(VI) co-treated with epigallocatechin gallate] results in decreased expression of MX1 mRNA (PMID 22079256)
- [potassium chromate(VI) co-treated with epigallocatechin gallate] results in decreased expression of MX2 mRNA (PMID 22079256)
- [potassium chromate(VI) co-treated with epigallocatechin gallate] results in decreased expression of MYBL1 mRNA (PMID 22079256)
- [potassium chromate(VI) co-treated with epigallocatechin gallate] results in decreased expression of MYCBP2 mRNA (PMID 22079256)
- [potassium chromate(VI) co-treated with epigallocatechin gallate] results in decreased expression of MYEF2 mRNA (PMID 22079256)
- [potassium chromate(VI) co-treated with epigallocatechin gallate] results in decreased expression of MYH10 mRNA (PMID 22079256)
- [potassium chromate(VI) co-treated with epigallocatechin gallate] results in increased expression of MYLIP mRNA (PMID 22079256)
- [potassium chromate(VI) co-treated with epigallocatechin gallate] results in decreased expression of MYO10 mRNA (PMID 22079256)
- [potassium chromate(VI) co-treated with epigallocatechin gallate] results in decreased expression of MYO1B mRNA (PMID 22079256)
- [potassium chromate(VI) co-treated with epigallocatechin gallate] results in decreased expression of MYO1E mRNA (PMID 22079256)
- [potassium chromate(VI) co-treated with epigallocatechin gallate] results in decreased expression of MYO6 mRNA (PMID 22079256)
- [potassium chromate(VI) co-treated with epigallocatechin gallate] results in decreased expression of MYO9A mRNA (PMID 22079256)
- [potassium chromate(VI) co-treated with epigallocatechin gallate] results in decreased expression of MYPN mRNA (PMID 22079256)
- [potassium chromate(VI) co-treated with epigallocatechin gallate] results in increased expression of MYSM1 mRNA (PMID 22079256)
- [potassium chromate(VI) co-treated with epigallocatechin gallate] results in decreased expression of NAA15 mRNA (PMID 22079256)
- [potassium chromate(VI) co-treated with epigallocatechin gallate] results in decreased expression of NADK2 mRNA (PMID 22079256)
- [potassium chromate(VI) co-treated with epigallocatechin gallate] results in decreased expression of NAE1 mRNA (PMID 22079256)
- [potassium chromate(VI) co-treated with epigallocatechin gallate] results in decreased expression of NAGK mRNA (PMID 22079256)
- [potassium chromate(VI) co-treated with epigallocatechin gallate] results in decreased expression of NAPEPLD mRNA (PMID 22079256)
- [potassium chromate(VI) co-treated with epigallocatechin gallate] results in decreased expression of NAPG mRNA (PMID 22079256)
- [potassium chromate(VI) co-treated with epigallocatechin gallate] results in decreased expression of NARS2 mRNA (PMID 22079256)
- [potassium chromate(VI) co-treated with epigallocatechin gallate] results in decreased expression of NAT1 mRNA (PMID 22079256)
- [potassium chromate(VI) co-treated with epigallocatechin gallate] results in decreased expression of NAT10 mRNA (PMID 22079256)
- [potassium chromate(VI) co-treated with epigallocatechin gallate] results in decreased expression of NBAS mRNA (PMID 22079256)
- [potassium chromate(VI) co-treated with epigallocatechin gallate] results in decreased expression of NBEAL1 mRNA (PMID 22079256)
- [potassium chromate(VI) co-treated with epigallocatechin gallate] results in decreased expression of NBN mRNA (PMID 22079256)
- [potassium chromate(VI) co-treated with epigallocatechin gallate] results in decreased expression of NCAPD3 mRNA (PMID 22079256)
- [potassium chromate(VI) co-treated with epigallocatechin gallate] results in decreased expression of NCAPH mRNA (PMID 22079256)
- [potassium chromate(VI) co-treated with epigallocatechin gallate] results in decreased expression of NCK1 mRNA (PMID 22079256)
- [potassium chromate(VI) co-treated with epigallocatechin gallate] results in decreased expression of NCOA1 mRNA (PMID 22079256)
- [potassium chromate(VI) co-treated with epigallocatechin gallate] results in decreased expression of NCOA2 mRNA (PMID 22079256)
- [potassium chromate(VI) co-treated with epigallocatechin gallate] results in decreased expression of NCOA7 mRNA (PMID 22079256)
- [potassium chromate(VI) co-treated with epigallocatechin gallate] results in increased expression of ND6 mRNA (PMID 22079256)
- [potassium chromate(VI) co-treated with epigallocatechin gallate] results in decreased expression of NDC80 mRNA (PMID 22079256)
- [potassium chromate(VI) co-treated with epigallocatechin gallate] results in increased expression of NDRG1 mRNA (PMID 22079256)
- [potassium chromate(VI) co-treated with epigallocatechin gallate] results in decreased expression of NDST2 mRNA (PMID 22079256)
- [potassium chromate(VI) co-treated with epigallocatechin gallate] results in decreased expression of NDUFAF1 mRNA (PMID 22079256)
- [potassium chromate(VI) co-treated with epigallocatechin gallate] results in decreased expression of NDUFV2 mRNA (PMID 22079256)
- [potassium chromate(VI) co-treated with epigallocatechin gallate] results in decreased expression of NEDD1 mRNA (PMID 22079256)
- [potassium chromate(VI) co-treated with epigallocatechin gallate] results in decreased expression of NEDD4 mRNA (PMID 22079256)
- [potassium chromate(VI) co-treated with epigallocatechin gallate] results in decreased expression of NEDD4L mRNA (PMID 22079256)
- [potassium chromate(VI) co-treated with epigallocatechin gallate] results in decreased expression of NEIL3 mRNA (PMID 22079256)
- [potassium chromate(VI) co-treated with epigallocatechin gallate] results in decreased expression of NEK1 mRNA (PMID 22079256)
- [potassium chromate(VI) co-treated with epigallocatechin gallate] results in decreased expression of NEK3 mRNA (PMID 22079256)
- [potassium chromate(VI) co-treated with epigallocatechin gallate] results in decreased expression of NEK6 mRNA (PMID 22079256)
- [potassium chromate(VI) co-treated with epigallocatechin gallate] results in increased expression of NEXN-AS1 mRNA (PMID 22079256)
- [potassium chromate(VI) co-treated with epigallocatechin gallate] results in decreased expression of NF1 mRNA (PMID 22079256)
- [potassium chromate(VI) co-treated with epigallocatechin gallate] results in decreased expression of NFIA mRNA (PMID 22079256)
- [potassium chromate(VI) co-treated with epigallocatechin gallate] results in increased expression of NFIL3 mRNA (PMID 22079256)
- [potassium chromate(VI) co-treated with epigallocatechin gallate] results in decreased expression of NFKB1 mRNA (PMID 22079256)
- [potassium chromate(VI) co-treated with epigallocatechin gallate] results in increased expression of NFKBIB mRNA (PMID 22079256)
- [potassium chromate(VI) co-treated with epigallocatechin gallate] results in decreased expression of NFS1 mRNA (PMID 22079256)
- [potassium chromate(VI) co-treated with epigallocatechin gallate] results in decreased expression of NFX1 mRNA (PMID 22079256)
- [potassium chromate(VI) co-treated with epigallocatechin gallate] results in increased expression of NFYA mRNA (PMID 22079256)
- [potassium chromate(VI) co-treated with epigallocatechin gallate] results in decreased expression of NFYB mRNA (PMID 22079256)
- [potassium chromate(VI) co-treated with epigallocatechin gallate] results in decreased expression of NGLY1 mRNA (PMID 22079256)
- [potassium chromate(VI) co-treated with epigallocatechin gallate] results in increased expression of NGRN mRNA (PMID 22079256)
- [potassium chromate(VI) co-treated with epigallocatechin gallate] results in decreased expression of NIF3L1 mRNA (PMID 22079256)
- [potassium chromate(VI) co-treated with epigallocatechin gallate] results in decreased expression of NIT1 mRNA (PMID 22079256)
- [potassium chromate(VI) co-treated with epigallocatechin gallate] results in decreased expression of NLK mRNA (PMID 22079256)
- [potassium chromate(VI) co-treated with epigallocatechin gallate] results in decreased expression of NME7 mRNA (PMID 22079256)
- [potassium chromate(VI) co-treated with epigallocatechin gallate] results in decreased expression of NMI mRNA (PMID 22079256)
- [potassium chromate(VI) co-treated with epigallocatechin gallate] results in decreased expression of NNMT mRNA (PMID 22079256)
- [potassium chromate(VI) co-treated with epigallocatechin gallate] results in increased expression of NOB1 mRNA (PMID 22079256)
- [potassium chromate(VI) co-treated with epigallocatechin gallate] results in decreased expression of NOC3L mRNA (PMID 22079256)
- [potassium chromate(VI) co-treated with epigallocatechin gallate] results in increased expression of NOCT mRNA (PMID 22079256)
- [potassium chromate(VI) co-treated with epigallocatechin gallate] results in increased expression of NOLC1 mRNA (PMID 22079256)
- [potassium chromate(VI) co-treated with epigallocatechin gallate] results in increased expression of NOP53 mRNA (PMID 22079256)
- [potassium chromate(VI) co-treated with epigallocatechin gallate] results in decreased expression of NPEPPS mRNA (PMID 22079256)
- [potassium chromate(VI) co-treated with epigallocatechin gallate] results in decreased expression of NR2C2AP mRNA (PMID 22079256)
- [potassium chromate(VI) co-treated with epigallocatechin gallate] results in decreased expression of NR3C1 mRNA (PMID 22079256)
- [potassium chromate(VI) co-treated with epigallocatechin gallate] results in increased expression of NR4A1 mRNA (PMID 22079256)
- [potassium chromate(VI) co-treated with epigallocatechin gallate] results in increased expression of NR4A2 mRNA (PMID 22079256)
- [potassium chromate(VI) co-treated with epigallocatechin gallate] results in increased expression of NR4A3 mRNA (PMID 22079256)
- [potassium chromate(VI) co-treated with epigallocatechin gallate] results in decreased expression of NREP mRNA (PMID 22079256)
- [potassium chromate(VI) co-treated with epigallocatechin gallate] results in decreased expression of NRG1 mRNA (PMID 22079256)
- [potassium chromate(VI) co-treated with epigallocatechin gallate] results in decreased expression of NRIP1 mRNA (PMID 22079256)
- [potassium chromate(VI) co-treated with epigallocatechin gallate] results in decreased expression of NSF mRNA (PMID 22079256)
- [potassium chromate(VI) co-treated with epigallocatechin gallate] results in decreased expression of NSL1 mRNA (PMID 22079256)
- [potassium chromate(VI) co-treated with epigallocatechin gallate] results in decreased expression of NSMCE2 mRNA (PMID 22079256)
- [potassium chromate(VI) co-treated with epigallocatechin gallate] results in decreased expression of NSMCE4A mRNA (PMID 22079256)
- [potassium chromate(VI) co-treated with epigallocatechin gallate] results in decreased expression of NSUN6 mRNA (PMID 22079256)
- [potassium chromate(VI) co-treated with epigallocatechin gallate] results in decreased expression of NUAK1 mRNA (PMID 22079256)
- [potassium chromate(VI) co-treated with epigallocatechin gallate] results in decreased expression of NUBP1 mRNA (PMID 22079256)
- [potassium chromate(VI) co-treated with epigallocatechin gallate] results in decreased expression of NUDCD1 mRNA (PMID 22079256)
- [potassium chromate(VI) co-treated with epigallocatechin gallate] results in decreased expression of NUDT12 mRNA (PMID 22079256)
- [potassium chromate(VI) co-treated with epigallocatechin gallate] results in increased expression of NUDT4 mRNA (PMID 22079256)
- [potassium chromate(VI) co-treated with epigallocatechin gallate] results in decreased expression of NUF2 mRNA (PMID 22079256)
- [potassium chromate(VI) co-treated with epigallocatechin gallate] results in decreased expression of NUMB mRNA (PMID 22079256)
- [potassium chromate(VI) co-treated with epigallocatechin gallate] results in decreased expression of NUP107 mRNA (PMID 22079256)
- [potassium chromate(VI) co-treated with epigallocatechin gallate] results in decreased expression of NUP133 mRNA (PMID 22079256)
- [potassium chromate(VI) co-treated with epigallocatechin gallate] results in decreased expression of NUP160 mRNA (PMID 22079256)
- [potassium chromate(VI) co-treated with epigallocatechin gallate] results in decreased expression of NUP37 mRNA (PMID 22079256)
- [potassium chromate(VI) co-treated with epigallocatechin gallate] results in decreased expression of NUP85 mRNA (PMID 22079256)
- [potassium chromate(VI) co-treated with epigallocatechin gallate] results in decreased expression of NUP98 mRNA (PMID 22079256)
- [potassium chromate(VI) co-treated with epigallocatechin gallate] results in increased expression of NXF1 mRNA (PMID 22079256)
- [potassium chromate(VI) co-treated with epigallocatechin gallate] results in increased expression of NXPH4 mRNA (PMID 22079256)
- [potassium chromate(VI) co-treated with epigallocatechin gallate] results in decreased expression of OAS1 mRNA (PMID 22079256)
- [potassium chromate(VI) co-treated with epigallocatechin gallate] results in decreased expression of ODAD2 mRNA (PMID 22079256)
- [potassium chromate(VI) co-treated with epigallocatechin gallate] results in decreased expression of ODF2L mRNA (PMID 22079256)
- [potassium chromate(VI) co-treated with epigallocatechin gallate] results in decreased expression of OGDH mRNA (PMID 22079256)
- [potassium chromate(VI) co-treated with epigallocatechin gallate] results in decreased expression of OGT mRNA (PMID 22079256)
- [potassium chromate(VI) co-treated with epigallocatechin gallate] results in decreased expression of OIP5 mRNA (PMID 22079256)
- [potassium chromate(VI) co-treated with epigallocatechin gallate] results in decreased expression of OLFML2B mRNA (PMID 22079256)
- [potassium chromate(VI) co-treated with epigallocatechin gallate] results in decreased expression of OLR1 mRNA (PMID 22079256)
- [potassium chromate(VI) co-treated with epigallocatechin gallate] results in increased expression of ONECUT2 mRNA (PMID 22079256)
- [potassium chromate(VI) co-treated with epigallocatechin gallate] results in decreased expression of OPHN1 mRNA (PMID 22079256)
- [potassium chromate(VI) co-treated with epigallocatechin gallate] results in decreased expression of ORAI2 mRNA (PMID 22079256)
- [potassium chromate(VI) co-treated with epigallocatechin gallate] results in decreased expression of ORMDL2 mRNA (PMID 22079256)
- [potassium chromate(VI) co-treated with epigallocatechin gallate] results in decreased expression of OSBPL3 mRNA (PMID 22079256)
- [potassium chromate(VI) co-treated with epigallocatechin gallate] results in increased expression of OSER1 mRNA (PMID 22079256)
- [potassium chromate(VI) co-treated with epigallocatechin gallate] results in decreased expression of OSGEP mRNA (PMID 22079256)
- [potassium chromate(VI) co-treated with epigallocatechin gallate] results in decreased expression of OSGEPL1 mRNA (PMID 22079256)
- [potassium chromate(VI) co-treated with epigallocatechin gallate] results in increased expression of OVGP1 mRNA (PMID 22079256)
- [potassium chromate(VI) co-treated with epigallocatechin gallate] results in decreased expression of OXSM mRNA (PMID 22079256)
- [potassium chromate(VI) co-treated with epigallocatechin gallate] results in increased expression of P76 mRNA (PMID 22079256)
- [potassium chromate(VI) co-treated with epigallocatechin gallate] results in decreased expression of PAAF1 mRNA (PMID 22079256)
- [potassium chromate(VI) co-treated with epigallocatechin gallate] results in increased expression of PABPC1 mRNA (PMID 22079256)
- [potassium chromate(VI) co-treated with epigallocatechin gallate] results in increased expression of PABPC3 mRNA (PMID 22079256)
- [potassium chromate(VI) co-treated with epigallocatechin gallate] results in increased expression of PABPC4 mRNA (PMID 22079256)
- [potassium chromate(VI) co-treated with epigallocatechin gallate] results in decreased expression of PAGR1 mRNA (PMID 22079256)
- [potassium chromate(VI) co-treated with epigallocatechin gallate] results in decreased expression of PALS2 mRNA (PMID 22079256)
- [potassium chromate(VI) co-treated with epigallocatechin gallate] results in decreased expression of PARG mRNA (PMID 22079256)
- epigallocatechin gallate inhibits the reaction [potassium chromate(VI) results in increased cleavage of and results in increased activity of PARP1 protein] (PMID 22079256)
- potassium chromate(VI) results in increased cleavage of and results in increased activity of PARP1 protein (PMID 22079256)
- [potassium chromate(VI) co-treated with epigallocatechin gallate] results in decreased expression of PARP12 mRNA (PMID 22079256)
- [potassium chromate(VI) co-treated with epigallocatechin gallate] results in decreased expression of PARP4 mRNA (PMID 22079256)
- [potassium chromate(VI) co-treated with epigallocatechin gallate] results in increased expression of PARP6 mRNA (PMID 22079256)
- [potassium chromate(VI) co-treated with epigallocatechin gallate] results in decreased expression of PARP8 mRNA (PMID 22079256)
- [potassium chromate(VI) co-treated with epigallocatechin gallate] results in decreased expression of PARP9 mRNA (PMID 22079256)
- [potassium chromate(VI) co-treated with epigallocatechin gallate] results in decreased expression of PARVG mRNA (PMID 22079256)
- [potassium chromate(VI) co-treated with epigallocatechin gallate] results in decreased expression of PBRM1 mRNA (PMID 22079256)
- [potassium chromate(VI) co-treated with epigallocatechin gallate] results in decreased expression of PBX2 mRNA (PMID 22079256)
- [potassium chromate(VI) co-treated with epigallocatechin gallate] results in decreased expression of PCCA mRNA (PMID 22079256)
- [potassium chromate(VI) co-treated with epigallocatechin gallate] results in increased expression of PCDH10 mRNA (PMID 22079256)
- [potassium chromate(VI) co-treated with epigallocatechin gallate] results in decreased expression of PCDH18 mRNA (PMID 22079256)
- [potassium chromate(VI) co-treated with epigallocatechin gallate] results in increased expression of PCF11 mRNA (PMID 22079256)
- [potassium chromate(VI) co-treated with epigallocatechin gallate] results in increased expression of PCGF2 mRNA (PMID 22079256)
